Cdkn2aip (MGI:MGI:1918175)
Organism: Mus musculus
Type: Gene Ontology causal activity model

Other statements:
- Cdkn2aip (located in nucleus) [PMID 12581788]